WDR12: innate immunity interactions
Curated in InnateDB. Organism: Homo sapiens.

- BMI1 physically associates with WDR12 (physical association). coimmunoprecipitation, epithelial cell, prostate gland, PMID 24457600
- RNF2 (RING1B) physically associates with WDR12 (physical association). anti bait coimmunoprecipitation, epithelial cell, prostate gland, PMID 24457600